Pathway figure: Compartmentalization Is Key in Limiting Nitric Oxide Scavenging by Cell-Free Hemoglobin
Paper: Compartmentalization Is Key in Limiting Nitric Oxide Scavenging by Cell-Free Hemoglobin. Daniel B. Kim-Shapiro, et al. Am J Respir Crit Care Med. 2016 May 15;193(10):1072-1074. PMC4872670, F1

Caption: Under physiological conditions, Hb compartmentalization into red cells creates a number of biophysical and biochemical barriers (cell-free zone, intrinsic membrane barrier, and unstirred layer) that slow down dioxygenation reactions between Hb and endothelial-derived nitric oxide (NO). These barriers are disrupted by hemolysis, with the released Hb (tetramers and dimers) in the intra- and extravascular space rapidly oxidizing NO to nitrate, leading to inhibition of NO signaling. This pathway has been demonstrated in various pathologic situations, including hemolytic and critically ill diseases and toxicity associated with cell-free Hb therapeutics and transfusion with stored red cells. Schaer and colleagues show that haptoglobin prevents free Hb-dependent increases in blood pressure via binding to Hb dimers and sequestering these complexes in the vascular lumen (i.e., preventing diffusion of Hb into the vessel wall) and suggest the potential for therapeutics that prevent Hb extravasation (). EC = endothelial cell; NOS = nitric oxide synthase; OxyHb = oxygenated hemoglobin. Adapted by permission from Reference .
